Reaction class: S4a-S4a:*-S1a:O1d+O1d+O1d-O1d+O1d+O1d
KEGG reaction class RC02813 (atom-type changes at the reaction centre, the different atoms and the matched atoms)

Substrate-product pairs
Sulfite / Thiosulfate

Reactions
Sulfite + Sulfur <=> Thiosulfate (R00864)
Thiosulfate + Dithioerythritol + H+ <=> Sulfite + Hydrogen sulfide + 4,5-cis-Dihydroxy-1,2-dithiacyclohexane (R05072)
Sulfite + Hydrogen sulfide + Quinone <=> Thiosulfate + Hydroquinone (R11488)
Sulfite + Hydrogen sulfide + 2 Ferricytochrome c3 <=> Thiosulfate + 2 Ferrocytochrome c3 (R11606)
